SynGO synapse annotation of Pcdh17
Organism: Mus musculus
Type: Gene Ontology causal activity model
Rationale: Paper characterized PCDH-17 in the corticobasal ganglia circuits with a particular focus on the excitatory prefrontal cortex striatal projections and the inhibitory striatal globus pallidus projections. Utilizing an antibody, whose molecular determinants are not well described, they show excellent specificity utilizing loss of immunoreactivity in western blots, histology and electron microscopy performed with knockout tissue. These antibodies are used in super-resolution immunofluorescence and quantitative immunoglold electron microscopy to show PCDH17 is concentrated in synaptic specialization at the periphery of the active zone and the postsynaptic density on both sides of the synapse. This is true at both the excitatory and inhibitory synapses. The knock-out animals allow investigation of synaptic function and the best evidence is that genetic deletion leads to a reorganization of pre-synaptic vesicles, which in the paper focuses on excitatory synapses. These morphological data hint at an increase in vesicle numbers and this is consistent with the modest reduction in the rate synaptic depression in the PCDH-17 knock out animals relative to the control.. Experimental description: Paper focussed on mouse brain lysate, brain section, slices and whole animal as indicated in the Figure legends (e.g. Figure 1 B "mouse brain lysate" and supplementary figures (e.g. Supplementary Figure 1 ."...in serial coronal sections of a P10 mouse") Primate brain section staining described in figure 8 but not used in the annotation.
Gene products: Pcdh17

Annotated activities:
1. activity of Pcdh17 [cell fractionation, electron microscopy, immunodetection assay, qualitative western immunoblotting, super-resolution microscopy: PMID 23684785]
   occurs in: postsynaptic membrane (part of glutamatergic synapse (part of striatum)) [PMID 23684785]
2. activity of Pcdh17 [cell fractionation, electron microscopy, immunodetection assay, qualitative western immunoblotting, super-resolution microscopy: PMID 23684785]
   occurs in: postsynaptic membrane (part of GABA-ergic synapse (part of globus pallidus)) [PMID 23684785]